Pathway figure: Upper panel depicts the murine periodontitis model induced by silk ligature placement around the maxillary second molar, facilitating food impaction and polymicrobial dysbiosis that elicits inflammatory alveolar bone loss
Paper: Dual role of N4BP1 in neutrophil–epithelial crosstalk in periodontitis. Yuqiang Sun, et al. Front Immunol. 2026 May 28;17(NA). PMC13253295, F0
Candidate Homo sapiens genes, from OCR of the figure and alias matching: N4BP1, OCLN, CXCL1, CXCL2
Candidate Mus musculus genes, from OCR of the figure and alias matching: N4bp1, Ocln, Cxcl1, Cxcl2, Hc, Pd

Caption: The upper panel depicts the murine periodontitis model induced by silk ligature placement around the maxillary second molar, facilitating food impaction and polymicrobial dysbiosis that elicits inflammatory alveolar bone loss. The lower left panel shows the healthy gingival state: epithelial cells express high levels of N4BP1, which sustains mucosal barrier integrity by preserving tight junction protein occludin (OCLN); the LDN-1 neutrophil subset remains transcriptionally quiescent with negligible epithelial interaction. The lower middle panel illustrates periodontitis (PD): epithelial N4BP1 is downregulated by dysbiotic challenge, resulting in OCLN disruption and compromised barrier function. In contrast, LDN-1 expands and upregulates N4BP1, establishing pathogenic crosstalk with epithelium through two distinct, N4BP1-restricted axes: suppression of the pro-inflammatory chemokine axis CXCL1/6–CXCR1/2 and concomitant inhibition of the anti-inflammatory ANXA1–FPR1/FPR2 resolution pathway. The lower right inset conceptualizes N4BP1 as a cell-type-specific molecular rheostat that simultaneously dampens neutrophil-driven inflammation and endogenous pro-resolving signals, thereby fine-tuning immune–epithelial homeostasis during periodontitis progression. Created with BioRender.com
